Glucose (part 14 of 16)
Mus musculus, Comparative Toxicogenomics Database, MeSH D005947

- [(3R)-((2,3-dihydro-5-methyl-3-((4-morpholinyl)methyl)pyrrolo-(1,2,3-de)-1,4-benzoxazin-6-yl)(1-naphthalenyl))methanone results in increased glucose import] which results in increased import of Glucose, in Hippocampus (PMID 26976670)
- [[Air Pollutants results in increased abundance of Particulate Matter] which affects glucose import] which results in decreased uptake of Glucose, in Adipose Tissue, Brown (PMID 32780721)
- APP protein affects the reaction [[DuP 697 results in increased glucose import] which results in increased import of Glucose], in Hippocampus (PMID 26976670)
- [Chlorodiphenyl (54% Chlorine) affects glucose import] which results in increased uptake of Glucose, in Cerebral Cortex, Astrocytes, Cells, Cultured (PMID 34265337)
- [DuP 697 results in increased glucose import] which results in increased import of Glucose, in Hippocampus (PMID 26976670)
- iodopravadoline inhibits the reaction [[1,1-dimethylbutyl-1-deoxy-Delta(9)-THC results in increased glucose import] which results in increased import of Glucose], in Hippocampus (PMID 26976670)
- iodopravadoline inhibits the reaction [[(3R)-((2,3-dihydro-5-methyl-3-((4-morpholinyl)methyl)pyrrolo-(1,2,3-de)-1,4-benzoxazin-6-yl)(1-naphthalenyl))methanone results in increased glucose import] which results in increased import of Glucose], in Hippocampus (PMID 26976670)
- iodopravadoline inhibits the reaction [[DuP 697 results in increased glucose import] which results in increased import of Glucose], in Hippocampus (PMID 26976670)
- [lactucin affects glucose import] which results in decreased import of Glucose, in 3T3-L1 Cells (PMID 32023857)
- [lactucin affects glucose import] which results in decreased import of Glucose, in 3T3-L1 Cells, Adipocytes (PMID 32023857)
- gingerenone A promotes the reaction [[INS protein results in increased glucose import in response to insulin stimulus] which results in increased uptake of Glucose], in 3T3-L1 Cells (PMID 30296358)
- [[2-chloro-N-(4-chlorobiphenyl-2-yl)nicotinamide co-treated with Captan co-treated with Chlorpyrifos co-treated with thiacloprid co-treated with Thiophanate co-treated with Ziram] affects glucose metabolic process] which results in increased abundance of Glucose, in Feces (PMID 32745781)
- [3,4,5,3',4'-pentachlorobiphenyl affects glucose metabolic process] which results in increased abundance of Glucose, in Plasma (PMID 39197524)
- Acetylcysteine inhibits the reaction [NOX4 protein promotes the reaction [[[Lipopolysaccharides co-treated with IFNG1 protein] affects glucose metabolic process] which results in decreased abundance of Glucose]], in Microglia, Cell Line, Transformed (PMID 36762617)
- [[Air Pollutants results in increased abundance of Particulate Matter] which affects glucose metabolic process] which results in increased abundance of Glucose, in Blood (PMID 39002939)
- [[[Air Pollutants results in increased abundance of Particulate Matter] which results in increased susceptibility to Dietary Fats] which affects glucose metabolic process] which results in increased abundance of Glucose, in Blood (PMID 37062408)
- [Aurintricarboxylic Acid results in decreased glucose metabolic process] which results in decreased Glucose, in Liver, Hepatocytes, Cells, Cultured (PMID 31974165)
- [bisphenol A affects glucose metabolic process] which results in increased abundance of Glucose, in Blood (PMID 35489422)
- [cadmium acetate affects glucose metabolic process] which results in decreased abundance of Glucose, in Serum (PMID 37128655)
- [Cadmium affects glucose metabolic process] which results in increased abundance of Glucose, in Plasma (PMID 37270049)
- [[Cadmium co-treated with Arsenic co-treated with Mercury co-treated with Diclofenac co-treated with flumequine] affects glucose metabolic process] which results in decreased abundance of Glucose, in Plasma (PMID 38945390)
- celastrol inhibits the reaction [[Dietary Fats affects glucose metabolic process] which results in decreased oxidation of Glucose], in Quadriceps Muscle (PMID 35679966)
- [decabromodiphenyl ethane affects glucose metabolic process] which results in decreased abundance of Glucose, in Liver (PMID 35817173)
- [Dexamethasone affects glucose metabolic process] which results in increased abundance of Glucose, in 3T3-L1 Cells, Adipocytes (PMID 37337224)
- [Dietary Fats affects glucose metabolic process] which results in decreased oxidation of Glucose, in Quadriceps Muscle (PMID 35679966)
- [Dietary Fats affects glucose metabolic process] which results in increased abundance of Glucose, in Blood (PMID 33421258)
- [Dietary Fats affects glucose metabolic process] which results in increased abundance of Glucose, in Serum (PMID 33070067, 37217659)
- [Dietary Fats affects glucose metabolic process] which results in increased abundance of Glucose, in Plasma (PMID 33779332)
- [Diethylhexyl Phthalate affects glucose metabolic process] which results in increased abundance of Glucose, in Serum (PMID 23277027)
- [diethyl phthalate affects glucose metabolic process] which results in increased abundance of Glucose, in Blood (PMID 32129097)
- [difenoconazole affects glucose metabolic process] which results in decreased abundance of Glucose, in Serum (PMID 34425431)
- [difenoconazole affects glucose metabolic process] which results in decreased abundance of Glucose, in Liver (PMID 34425431)
- dorsomorphin inhibits the reaction [tianhuang inhibits the reaction [[Dexamethasone affects glucose metabolic process] which results in increased abundance of Glucose]], in 3T3-L1 Cells, Adipocytes (PMID 37337224)
- [Doxorubicin affects glucose metabolic process] which results in decreased abundance of Glucose, in Myocardium (PMID 36805482)
- endosulfan sulfate inhibits the reaction [[Dietary Fats affects glucose metabolic process] which results in increased abundance of Glucose], in Serum (PMID 33070067)
- [FFAR1 protein affects glucose metabolic process] which affects the abundance of Glucose, in Serum (PMID 37217659)
- [Glyphosate affects glucose metabolic process] which results in increased abundance of Glucose, in Serum (PMID 36608876)
- [[INSR protein affects the susceptibility to Dietary Fats] which affects glucose metabolic process] which affects the abundance of Glucose, in Blood (PMID 34801552)
- [Kynurenine affects glucose metabolic process] which results in increased abundance of Glucose, in Astrocytes, Cells, Cultured (PMID 39172838)
- [[lead acetate results in increased abundance of Lead] which affects glucose metabolic process] which results in decreased abundance of Glucose, in Testis (PMID 34508822)
- [LEP protein mutant form affects glucose metabolic process] which results in increased abundance of Glucose, in Blood (PMID 38906502)
- [[Lipopolysaccharides co-treated with IFNG1 protein] affects glucose metabolic process] which results in decreased abundance of Glucose, in Microglia, Cell Line, Transformed (PMID 36762617)
- [Lithocholic Acid results in increased glucose metabolic process] which results in decreased abundance of Glucose, in Blood (PMID 39695227)
- [mono-(2-ethylhexyl)phthalate affects glucose metabolic process] which results in increased abundance of Glucose, in Serum (PMID 22953781)
- [monobutyl phthalate affects glucose metabolic process] which results in increased metabolism of Glucose, in Sertoli Cells, Cell Line (PMID 36736749)
- MRTFA protein affects the reaction [[Dietary Fats affects glucose metabolic process] which results in increased abundance of Glucose], in Plasma (PMID 33779332)
- [nimbolide affects glucose metabolic process] which results in decreased uptake of Glucose, in T-Lymphocytes, Cell Line, Tumor, Extracellular Fluid (PMID 33274819)
- NLRP3 protein affects the reaction [[[[Air Pollutants results in increased abundance of Particulate Matter] which results in increased susceptibility to Dietary Fats] which affects glucose metabolic process] which results in increased abundance of Glucose], in Blood (PMID 37062408)
- NOX4 protein promotes the reaction [[[Lipopolysaccharides co-treated with IFNG1 protein] affects glucose metabolic process] which results in decreased abundance of Glucose], in Microglia, Cell Line, Transformed (PMID 36762617)
- NR1I2 protein affects the reaction [[Pregnenolone Carbonitrile affects glucose metabolic process] which results in increased abundance of Glucose], in Serum (PMID 38971454)
- [Palm Oil affects glucose metabolic process] which results in increased abundance of Glucose, in Plasma (PMID 39197524)
- [Palm Oil analog affects glucose metabolic process] which results in increased abundance of Glucose, in Plasma (PMID 39197524)
- [[Palm Oil analog co-treated with 3,4,5,3',4'-pentachlorobiphenyl] affects glucose metabolic process] which results in increased abundance of Glucose, in Plasma (PMID 39197524)
- [[Palm Oil co-treated with 3,4,5,3',4'-pentachlorobiphenyl] affects glucose metabolic process] which results in increased abundance of Glucose, in Plasma (PMID 39197524)
- [perfluorobutyric acid affects glucose metabolic process] which results in increased abundance of Glucose, in Serum (PMID 34474067)
- [Pregnenolone Carbonitrile affects glucose metabolic process] which results in increased abundance of Glucose, in Serum (PMID 38971454)
- [procymidone affects glucose metabolic process] which results in decreased abundance of Glucose, in Liver (PMID 36764477)
- [procymidone affects glucose metabolic process] which results in increased abundance of Glucose, in Serum (PMID 33246813)
- [procymidone affects glucose metabolic process] which results in increased abundance of Glucose, in Liver (PMID 33246813)
- [[procymidone co-treated with tetrachloroisophthalonitrile] affects glucose metabolic process] which results in increased abundance of Glucose, in Serum (PMID 33246813)
- [[procymidone co-treated with tetrachloroisophthalonitrile] affects glucose metabolic process] which results in increased abundance of Glucose, in Liver (PMID 33246813)
- qiangxin inhibits the reaction [[Doxorubicin affects glucose metabolic process] which results in decreased abundance of Glucose], in Myocardium (PMID 36805482)
- [Radon affects glucose metabolic process] which results in increased abundance of Glucose, in Serum (PMID 36738820)
- Ruthenium Red inhibits the reaction [tianhuang inhibits the reaction [[Dexamethasone affects glucose metabolic process] which results in increased abundance of Glucose]], in 3T3-L1 Cells, Adipocytes (PMID 37337224)
- Sodium Selenite inhibits the reaction [[[Cadmium co-treated with Arsenic co-treated with Mercury co-treated with Diclofenac co-treated with flumequine] affects glucose metabolic process] which results in decreased abundance of Glucose], in Plasma (PMID 38945390)
- [tetrachloroisophthalonitrile affects glucose metabolic process] which results in increased abundance of Glucose, in Serum (PMID 33246813)
- [tetrachloroisophthalonitrile affects glucose metabolic process] which results in increased abundance of Glucose, in Liver (PMID 33246813)
- tianhuang inhibits the reaction [[Dexamethasone affects glucose metabolic process] which results in increased abundance of Glucose], in 3T3-L1 Cells, Adipocytes (PMID 37337224)
- trelagliptin inhibits the reaction [[Dietary Fats affects glucose metabolic process] which results in increased abundance of Glucose], in Blood (PMID 33421258)
- [Zinc Acetate results in increased abundance of Zinc] inhibits the reaction [[[lead acetate results in increased abundance of Lead] which affects glucose metabolic process] which results in decreased abundance of Glucose], in Testis (PMID 34508822)
- cyclopamine inhibits the reaction [polydatin inhibits the reaction [[Oxygen deficiency co-treated with Glucose deficiency] results in decreased glutathione biosynthetic process]], in Kidney Tubules, Epithelial Cells, Cells, Cultured (PMID 27481074)
- cyclopamine promotes the reaction [[Oxygen deficiency co-treated with Glucose deficiency] results in decreased glutathione biosynthetic process], in Kidney Tubules, Epithelial Cells, Cells, Cultured (PMID 27481074)
- [Oxygen deficiency co-treated with Glucose deficiency] results in decreased glutathione biosynthetic process, in Kidney Tubules, Epithelial Cells, Cells, Cultured (PMID 27481074)
- polydatin inhibits the reaction [[Oxygen deficiency co-treated with Glucose deficiency] results in decreased glutathione biosynthetic process], in Kidney Tubules, Epithelial Cells, Cells, Cultured (PMID 27481074)
- Fatty Acids, Nonesterified promotes the reaction [[Glucose affects glutathione metabolic process] which results in decreased abundance of Glutathione], in Hepatocytes, Cell Line, Transformed (PMID 39059604)
- Glucose affects glutathione metabolic process, in Hepatocytes, Cell Line, Transformed (PMID 39059604)
- [Glucose affects glutathione metabolic process] which results in decreased abundance of Glutathione, in Hepatocytes, Cell Line, Transformed (PMID 39059604)
- jujuboside A inhibits the reaction [Fatty Acids, Nonesterified promotes the reaction [[Glucose affects glutathione metabolic process] which results in decreased abundance of Glutathione]], in Hepatocytes, Cell Line, Transformed (PMID 39059604)
- MIR144 mRNA promotes the reaction [[Oxygen deficiency co-treated with Glucose deficiency] results in increased glutathione metabolic process], in Hippocampus, Neurons, Cell Line, Transformed (PMID 29457851)
- MIR144 mRNA promotes the reaction [[[Oxygen deficiency co-treated with Glucose deficiency] results in increased glutathione metabolic process] which results in decreased abundance of Glutathione], in Hippocampus, Neurons, Cell Line, Transformed (PMID 29457851)
- [Oxygen deficiency co-treated with Glucose deficiency] results in increased glutathione metabolic process, in Hippocampus, Neurons, Cell Line, Transformed (PMID 29457851)
- [[Oxygen deficiency co-treated with Glucose deficiency] results in increased glutathione metabolic process] which results in decreased abundance of Glutathione, in Hippocampus, Neurons, Cell Line, Transformed (PMID 29457851)
- cyclopamine inhibits the reaction [polydatin inhibits the reaction [[Oxygen deficiency co-treated with Glucose deficiency] results in decreased glutathione peroxidase activity]], in Kidney Tubules, Epithelial Cells, Cells, Cultured (PMID 27481074)
- cyclopamine promotes the reaction [[Oxygen deficiency co-treated with Glucose deficiency] results in decreased glutathione peroxidase activity], in Kidney Tubules, Epithelial Cells, Cells, Cultured (PMID 27481074)
- [Oxygen deficiency co-treated with Glucose deficiency] results in decreased glutathione peroxidase activity, in Kidney Tubules, Epithelial Cells, Cells, Cultured (PMID 27481074)
- polydatin inhibits the reaction [[Oxygen deficiency co-treated with Glucose deficiency] results in decreased glutathione peroxidase activity], in Kidney Tubules, Epithelial Cells, Cells, Cultured (PMID 27481074)
- cyclopamine inhibits the reaction [polydatin inhibits the reaction [[Oxygen deficiency co-treated with Glucose deficiency] results in decreased glutathione transferase activity]], in Kidney Tubules, Epithelial Cells, Cells, Cultured (PMID 27481074)
- cyclopamine promotes the reaction [[Oxygen deficiency co-treated with Glucose deficiency] results in decreased glutathione transferase activity], in Kidney Tubules, Epithelial Cells, Cells, Cultured (PMID 27481074)
- [Oxygen deficiency co-treated with Glucose deficiency] results in decreased glutathione transferase activity, in Kidney Tubules, Epithelial Cells, Cells, Cultured (PMID 27481074)
- Glucose results in increased glyceraldehyde-3-phosphate metabolic process, in Liver, Hepatocytes, Cells, Cultured (PMID 31974165)
- [Glucose results in increased glyceraldehyde-3-phosphate metabolic process] which results in increased abundance of Glyceraldehyde 3-Phosphate metabolite, in Liver, Hepatocytes, Cells, Cultured (PMID 31974165)
- Metformin promotes the reaction [[Glucose co-treated with S 4048] results in increased glyceraldehyde-3-phosphate metabolic process], in Liver, Hepatocytes, Cells, Cultured (PMID 31974165)
- Metformin promotes the reaction [[[Glucose co-treated with S 4048] results in increased glyceraldehyde-3-phosphate metabolic process] which results in increased abundance of Glyceraldehyde 3-Phosphate metabolite], in Liver, Hepatocytes, Cells, Cultured (PMID 31974165)
- Metformin promotes the reaction [[Glucose results in increased glyceraldehyde-3-phosphate metabolic process] which results in increased abundance of Glyceraldehyde 3-Phosphate metabolite], in Liver, Hepatocytes, Cells, Cultured (PMID 31974165)
- Aminooxyacetic Acid inhibits the reaction [Dinitrophenols inhibits the reaction [[Glucose co-treated with Ethanol] results in increased glycerol-3-phosphate metabolic process]], in Liver, Hepatocytes, Cells, Cultured (PMID 31974165)
- Aminooxyacetic Acid inhibits the reaction [Dinitrophenols inhibits the reaction [[[Glucose co-treated with Ethanol] results in increased glycerol-3-phosphate metabolic process] which results in increased abundance of alpha-glycerophosphoric acid]], in Liver, Hepatocytes, Cells, Cultured (PMID 31974165)
- Aminooxyacetic Acid inhibits the reaction [Dinitrophenols inhibits the reaction [Glucose results in increased glycerol-3-phosphate metabolic process]], in Liver, Hepatocytes, Cells, Cultured (PMID 31974165)
- Aminooxyacetic Acid inhibits the reaction [Dinitrophenols inhibits the reaction [[Glucose results in increased glycerol-3-phosphate metabolic process] which results in increased abundance of alpha-glycerophosphoric acid]], in Liver, Hepatocytes, Cells, Cultured (PMID 31974165)
- Aminooxyacetic Acid inhibits the reaction [Metformin inhibits the reaction [[Glucose co-treated with Ethanol] results in increased glycerol-3-phosphate metabolic process]], in Liver, Hepatocytes, Cells, Cultured (PMID 31974165)
- Aminooxyacetic Acid inhibits the reaction [Metformin inhibits the reaction [[[Glucose co-treated with Ethanol] results in increased glycerol-3-phosphate metabolic process] which results in increased abundance of alpha-glycerophosphoric acid]], in Liver, Hepatocytes, Cells, Cultured (PMID 31974165)
- Aminooxyacetic Acid inhibits the reaction [Metformin inhibits the reaction [Glucose results in increased glycerol-3-phosphate metabolic process]], in Liver, Hepatocytes, Cells, Cultured (PMID 31974165)
- Aminooxyacetic Acid inhibits the reaction [Metformin inhibits the reaction [[Glucose results in increased glycerol-3-phosphate metabolic process] which results in increased abundance of alpha-glycerophosphoric acid]], in Liver, Hepatocytes, Cells, Cultured (PMID 31974165)
- Aminooxyacetic Acid promotes the reaction [[Glucose co-treated with Ethanol] results in increased glycerol-3-phosphate metabolic process], in Liver, Hepatocytes, Cells, Cultured (PMID 31974165)
- Aminooxyacetic Acid promotes the reaction [[[Glucose co-treated with Ethanol] results in increased glycerol-3-phosphate metabolic process] which results in increased abundance of alpha-glycerophosphoric acid], in Liver, Hepatocytes, Cells, Cultured (PMID 31974165)
- Aminooxyacetic Acid promotes the reaction [Glucose results in increased glycerol-3-phosphate metabolic process], in Liver, Hepatocytes, Cells, Cultured (PMID 31974165)
- Aminooxyacetic Acid promotes the reaction [[Glucose results in increased glycerol-3-phosphate metabolic process] which results in increased abundance of alpha-glycerophosphoric acid], in Liver, Hepatocytes, Cells, Cultured (PMID 31974165)
- Aminooxyacetic Acid promotes the reaction [[Glucose results in increased glycerol-3-phosphate metabolic process] which results in increased abundance of Glyceraldehyde 3-Phosphate metabolite], in Liver, Hepatocytes, Cells, Cultured (PMID 31974165)
- Dinitrophenols inhibits the reaction [[Glucose co-treated with Ethanol] results in increased glycerol-3-phosphate metabolic process], in Liver, Hepatocytes, Cells, Cultured (PMID 31974165)
- Dinitrophenols inhibits the reaction [[[Glucose co-treated with Ethanol] results in increased glycerol-3-phosphate metabolic process] which results in increased abundance of alpha-glycerophosphoric acid], in Liver, Hepatocytes, Cells, Cultured (PMID 31974165)
- Dinitrophenols inhibits the reaction [Glucose results in increased glycerol-3-phosphate metabolic process], in Liver, Hepatocytes, Cells, Cultured (PMID 31974165)
- Dinitrophenols inhibits the reaction [[Glucose results in increased glycerol-3-phosphate metabolic process] which results in increased abundance of alpha-glycerophosphoric acid], in Liver, Hepatocytes, Cells, Cultured (PMID 31974165)
- [Glucose co-treated with Ethanol] results in increased glycerol-3-phosphate metabolic process, in Liver, Hepatocytes, Cells, Cultured (PMID 31974165)
- [[Glucose co-treated with Ethanol] results in increased glycerol-3-phosphate metabolic process] which results in increased abundance of alpha-glycerophosphoric acid, in Liver, Hepatocytes, Cells, Cultured (PMID 31974165)
- [Glucose co-treated with S 4048] results in increased glycerol-3-phosphate metabolic process, in Liver, Hepatocytes, Cells, Cultured (PMID 31974165)
- [[Glucose co-treated with S 4048] results in increased glycerol-3-phosphate metabolic process] which results in increased abundance of alpha-glycerophosphoric acid, in Liver, Hepatocytes, Cells, Cultured (PMID 31974165)
- Glucose results in increased glycerol-3-phosphate metabolic process, in Liver, Hepatocytes, Cells, Cultured (PMID 31974165)
- [Glucose results in increased glycerol-3-phosphate metabolic process] which results in increased abundance of alpha-glycerophosphoric acid, in Liver, Hepatocytes, Cells, Cultured (PMID 31974165)
- Metformin inhibits the reaction [[Glucose co-treated with Ethanol] results in increased glycerol-3-phosphate metabolic process], in Liver, Hepatocytes, Cells, Cultured (PMID 31974165)
- Metformin inhibits the reaction [[[Glucose co-treated with Ethanol] results in increased glycerol-3-phosphate metabolic process] which results in increased abundance of alpha-glycerophosphoric acid], in Liver, Hepatocytes, Cells, Cultured (PMID 31974165)
- Metformin inhibits the reaction [Glucose results in increased glycerol-3-phosphate metabolic process], in Liver, Hepatocytes, Cells, Cultured (PMID 31974165)
- Metformin inhibits the reaction [[Glucose results in increased glycerol-3-phosphate metabolic process] which results in increased abundance of alpha-glycerophosphoric acid], in Liver, Hepatocytes, Cells, Cultured (PMID 31974165)
- Rotenone inhibits the reaction [Aminooxyacetic Acid promotes the reaction [[Glucose results in increased glycerol-3-phosphate metabolic process] which results in increased abundance of Glyceraldehyde 3-Phosphate metabolite]], in Liver, Hepatocytes, Cells, Cultured (PMID 31974165)
- Rotenone inhibits the reaction [[Glucose co-treated with Ethanol] results in increased glycerol-3-phosphate metabolic process], in Liver, Hepatocytes, Cells, Cultured (PMID 31974165)
- Rotenone inhibits the reaction [[[Glucose co-treated with Ethanol] results in increased glycerol-3-phosphate metabolic process] which results in increased abundance of alpha-glycerophosphoric acid], in Liver, Hepatocytes, Cells, Cultured (PMID 31974165)
- Rotenone inhibits the reaction [Glucose results in increased glycerol-3-phosphate metabolic process], in Liver, Hepatocytes, Cells, Cultured (PMID 31974165)
- Rotenone inhibits the reaction [[Glucose results in increased glycerol-3-phosphate metabolic process] which results in increased abundance of alpha-glycerophosphoric acid], in Liver, Hepatocytes, Cells, Cultured (PMID 31974165)
- [penconazole affects glycolipid metabolic process] which results in decreased abundance of Glucose, in Liver (PMID 31733957)
- Glucose results in increased glycolytic process, in Macrophages, Cells, Cultured (PMID 26358042)
- Glucose results in increased glycolytic process, in RAW 264.7 Cells (PMID 26358042)
- Lipopolysaccharides promotes the reaction [Glucose results in increased glycolytic process], in Macrophages, Cells, Cultured (PMID 26358042)
- Oligomycins promotes the reaction [Glucose results in increased glycolytic process], in Macrophages, Cells, Cultured (PMID 26358042)
- Oligomycins promotes the reaction [Glucose results in increased glycolytic process], in RAW 264.7 Cells (PMID 26358042)
- Glucose results in increased glycolytic process through glucose-6-phosphate, in Liver, Hepatocytes, Cells, Cultured (PMID 31974165)
- [Glucose results in increased glycolytic process through glucose-6-phosphate] which results in increased abundance of Glucose-6-Phosphate, in Liver, Hepatocytes, Cells, Cultured (PMID 31974165)
- [INS protein co-treated with Glucose] results in decreased histone H3 acetylation, in 3T3-L1 Cells (PMID 22634610)
- [INS protein co-treated with Glucose] results in decreased histone H3-K4 methylation, in 3T3-L1 Cells (PMID 22634610)
- [INS protein co-treated with Glucose] results in increased histone H3-K9 methylation, in 3T3-L1 Cells (PMID 22634610)
- Glucose affects histone modification, in Podocytes, Cell Line, Transformed (PMID 39922521)
- [Glucose affects histone modification] which results in increased peptidyl-lysine modification, in Podocytes, Cell Line, Transformed (PMID 39922521)
- Oxamic Acid inhibits the reaction [[Glucose affects histone modification] which results in increased peptidyl-lysine modification], in Podocytes, Cell Line, Transformed (PMID 39922521)
- Glucose deficiency inhibits the reaction [TXNRD1 gene mutant form results in increased hydrogen peroxide biosynthetic process], in Embryo, Mammalian, Fibroblasts, Cells, Cultured (PMID 24853413)
- [Glucose co-treated with imeglimin] affects kynurenic acid metabolic process, in Islets of Langerhans (PMID 40638403)
- [[Glucose co-treated with imeglimin] affects kynurenic acid metabolic process] which results in increased abundance of Kynurenic Acid, in Islets of Langerhans (PMID 40638403)
- 2-(1,3-benzodioxol-5-yl)-N-(5-methyl-4-(1-(2-methylbenzoyl)-2,3-dihydroindol-5-yl)-1,3-thiazol-2-yl)acetamide inhibits the reaction [Isoflurane inhibits the reaction [[Glucose deficiency co-treated with Oxygen deficiency] results in increased lactate dehydrogenase activity]], in Cerebral Cortex, Neurons, Cells, Cultured, Extracellular Fluid (PMID 33508982)
- 2-(1,3-benzodioxol-5-yl)-N-(5-methyl-4-(1-(2-methylbenzoyl)-2,3-dihydroindol-5-yl)-1,3-thiazol-2-yl)acetamide promotes the reaction [[Glucose deficiency co-treated with Oxygen deficiency] results in increased lactate dehydrogenase activity], in Cerebral Cortex, Neurons, Cells, Cultured, Extracellular Fluid (PMID 33508982)
- 4-benzyl-2-methyl-1,2,4-thiadiazolidine-3,5-dione inhibits the reaction [gastrodin inhibits the reaction [Glucose results in increased lactate dehydrogenase activity]], in Myocytes, Cardiac, Cell Line, Extracellular Fluid (PMID 33764184)
- gastrodin inhibits the reaction [Glucose results in increased lactate dehydrogenase activity], in Myocytes, Cardiac, Cell Line, Extracellular Fluid (PMID 33764184)
- [Glucose deficiency co-treated with Oxygen deficiency] results in increased lactate dehydrogenase activity, in Cerebral Cortex, Neurons, Cells, Cultured, Extracellular Fluid (PMID 33508982)
- Glucose results in increased lactate dehydrogenase activity, in Myocytes, Cardiac, Cell Line, Extracellular Fluid (PMID 33764184)
- Isoflurane inhibits the reaction [2-(1,3-benzodioxol-5-yl)-N-(5-methyl-4-(1-(2-methylbenzoyl)-2,3-dihydroindol-5-yl)-1,3-thiazol-2-yl)acetamide promotes the reaction [[Glucose deficiency co-treated with Oxygen deficiency] results in increased lactate dehydrogenase activity]], in Cerebral Cortex, Neurons, Cells, Cultured, Extracellular Fluid (PMID 33508982)
- Isoflurane inhibits the reaction [[Glucose deficiency co-treated with Oxygen deficiency] results in increased lactate dehydrogenase activity], in Cerebral Cortex, Neurons, Cells, Cultured, Extracellular Fluid (PMID 33508982)
- NFE2L2 protein affects the reaction [gastrodin inhibits the reaction [Glucose results in increased lactate dehydrogenase activity]], in Myocytes, Cardiac, Cell Line, Extracellular Fluid (PMID 33764184)
- Dichloroacetic Acid inhibits the reaction [[Glucose affects lactate metabolic process] which results in increased abundance of Lactic Acid], in Podocytes, Cell Line, Transformed (PMID 39922521)
- Glucose affects lactate metabolic process, in Podocytes, Cell Line, Transformed (PMID 39922521)
- [Glucose affects lactate metabolic process] which results in increased abundance of Lactic Acid, in Podocytes, Cell Line, Transformed (PMID 39922521)
- Oxamic Acid inhibits the reaction [[Glucose affects lactate metabolic process] which results in increased abundance of Lactic Acid], in Podocytes, Cell Line, Transformed (PMID 39922521)
- Rotenone inhibits the reaction [[Glucose affects lactate metabolic process] which results in increased abundance of Lactic Acid], in Podocytes, Cell Line, Transformed (PMID 39922521)
- [2,4-Dichlorophenoxyacetic Acid co-treated with Glyphosate] promotes the reaction [[[lard co-treated with Cholesterol co-treated with Glucose co-treated with Sucrose co-treated with Fructose] affects spermatogenesis] which results in decreased Leydig cell proliferation], in Leydig Cells (PMID 37615203)
- 2,4-Dichlorophenoxyacetic Acid promotes the reaction [[[lard co-treated with Cholesterol co-treated with Glucose co-treated with Sucrose co-treated with Fructose] affects spermatogenesis] which results in decreased Leydig cell proliferation], in Leydig Cells (PMID 37615203)
